MNXR206626: reaction in the MetaNetX namespace

Reaction: 3(S)-hydroxy-all-cis-8,11,14,17-eicosatetraenoyl-CoA (MNXM1560345) + NADP(+) (MNXM5) = 3-oxo-(8Z,11Z,14Z,17Z)-eicosatetraenoyl-CoA (MNXM164249) + H(+) (MNXM1) + NADPH (MNXM738702)
Mass and charge balanced.

The same reaction in each source database:
- VMH RE3112C: h + Nicotinamide adenine dinucleotide phosphate - reduced + 3-keto-eicosa-8,11,14,17-all-cis-tetraenoyl-CoA => Nicotinamide adenine dinucleotide phosphate + 3(S)-hydroxy-all-cis-8,11,14,17-eicosatetraenoyl-CoA
- VMH RE3112R: h + Nicotinamide adenine dinucleotide phosphate - reduced + 3-keto-eicosa-8,11,14,17-all-cis-tetraenoyl-CoA => Nicotinamide adenine dinucleotide phosphate + 3(S)-hydroxy-all-cis-8,11,14,17-eicosatetraenoyl-CoA
